Fbxo30, Kif11 mouse PMID:27117404
GO-CAM causal activity model. Organism: Mus musculus.

Steps, upstream to downstream:
1. activity of Fbxo30 [PMID 27117404]
   is causally upstream of or within mammary gland development [PMID 27117404]

2. activity of Fbxo30 [PMID 27117404]
   is causally upstream of or within step 3 (protein targeting) [PMID 27117404]

3. protein targeting
   input: Kif11 [PMID 27117404]

4. activity of Fbxo30 [PMID 27117404]
   is causally upstream of or within step 5 (protein ubiquitination) [PMID 27117404]

5. protein ubiquitination
   input: Kif11 [PMID 27117404]

6. activity of Fbxo30 [PMID 27117404]
   is causally upstream of or within step 7 (protein metabolic process) [PMID 27117404]

7. protein metabolic process
   input: Kif11 [PMID 27117404]

8. activity of Fbxo30 [PMID 27117404]
   is causally upstream of or within step 9 (centrosome cycle) [PMID 27117404]

9. centrosome cycle
   occurs in: epithelial cell [PMID 27117404]

10. activity of Fbxo30 [PMID 27117404]
   is causally upstream of or within step 11 (spindle assembly) [PMID 27117404]

11. spindle assembly
   occurs in: epithelial cell [PMID 27117404]

12. activity of Fbxo30 [PMID 27117404]
   is causally upstream of or within epithelial cell proliferation [PMID 27117404]

13. protein binding, enabled by Fbxo30 [PMID 27117404]

14. protein binding, enabled by Kif11 [PMID 27117404]

Gene products: Fbxo30, Kif11